Reaction: ATP + EG10443-MONOMER = ADP + HIPA-P
Not balanced or not checked.
Compounds:
- ATP (MNXM3; chebi:30616), C10H12N5O13P3, charge -4, SMILES NC1=NC=NC2=C1N=CN2[C@@H]1O[C@H](COP(=O)([O-])OP(=O)([O-])OP(=O)([O-])[O-])[C@@H](O)[C@H]1O
- EG10443-MONOMER (MNXM511671; seedM:cpd29217)
- ADP (MNXM40333; chebi:456216), C10H12N5O10P2, charge -3, SMILES NC1=NC=NC2=C1N=CN2[C@@H]1O[C@H](COP(=O)([O-])OP(=O)([O-])[O-])[C@@H](O)[C@H]1O
- HIPA-P (MNXM527136; seedM:cpd29302)

The same reaction in each source database:
- ModelSEED: ATP + EG10443-MONOMER = ADP + HIPA-P

Names: RXN0-5211.c
EC numbers: 2.7.11.-
Source identifiers: ModelSEED rxn28672
MetaNetX MNXR178437
